Reaction: 5-methyl-3-hydroxy-hexanoyl-ACP (MNXM10326) = 5-methyl-trans-hex-2-enoyl-ACP (MNXM8176) + H2O (WATER)
Not balanced or not checked.
Compounds:
- 5-methyl-3-hydroxy-hexanoyl-ACP (MNXM10326; seedM:cpd11522)
- 5-methyl-trans-hex-2-enoyl-ACP (MNXM8176; seedM:cpd11523)
- H2O (WATER; mnx:WATER), H2O, charge 0, SMILES [H]O[H]

The same reaction in each source database:
- ModelSEED: 5-methyl-3-hydroxy-hexanoyl-ACP = H2O + 5-methyl-trans-hex-2-enoyl-ACP

Names: 5-methyl-3-hydroxy-hexanoyl-ACP hydro-lyase
EC numbers: 4.2.1.0
Source identifiers: ModelSEED rxn05386
MetaNetX MNXR134883
